RHEA:24092: sulochrin oxidase [(+)-bisdechlorogeodin-forming]

Enzyme classification: EC 1.21.3.4, sulochrin oxidase [(+)-bisdechlorogeodin-forming]
Equation: 2 sulochrin + O2 + 2 H(+) = 2 (2S)-bisdechlorogeodin + 2 H2O
Left side:
- 2 x sulochrin [sulochrin(1−)]: CHEBI:77639; formula C17H15O7, charge -1; SMILES COC(=O)c1cc(O)cc(OC)c1C(=O)c1c([O-])cc(C)cc1O
- 2 x H(+) [hydron]: CHEBI:15378; formula H, charge 1; SMILES [H+]
- O2 [dioxygen]: CHEBI:15379; formula O2, charge 0; SMILES O=O
Right side:
- 2 x (2S)-bisdechlorogeodin [(+)-bisdechlorogeodin]: CHEBI:15390; formula C17H14O7, charge 0; SMILES COC(=O)C1=CC(=O)C=C(OC)[C@@]12Oc1cc(C)cc(O)c1C2=O
- 2 x H2O [water]: CHEBI:15377; formula H2O, charge 0; SMILES O
Reaction SMILES (left to right): COC(=O)C1=CC(O)=CC(OC)=C1C(=O)C1=C(O)C=C(C)C=C1[O-].COC(=O)C1=CC(O)=CC(OC)=C1C(=O)C1=C(O)C=C(C)C=C1[O-].O=O.[H+].[H+]>>COC(=O)C1=CC(=O)C=C(OC)[C@@]12OC1=C\C(C)=C/C(O)=C\1C2=O.COC(=O)C1=CC(=O)C=C(OC)[C@@]12OC1=C\C(C)=C/C(O)=C\1C2=O.[H]O[H].[H]O[H]
Status: approved, chemically balanced.
Gene Ontology function: GO:0047064 sulochrin oxidase [(+)-bisdechlorogeodin-forming] activity
Cross-references: MetaCyc 1.10.3.7-RXN; KEGG R00060

Literature: PMID:7049104, PMID:8820909
